MNXR97308: Omega-6 desaturase (18:2(9Z,12Z)/16:1(7Z)) (DGDG)

Reaction: Digalactosyldiacylglycerol (1-(9Z)-octadecenoyl,2-(7Z)-hexadecenoyl, 18:1(9Z)/16:1(7Z)) (MNXM146271) + an oxidized ferredoxin [iron-sulfur] cluster (MNXM178) + O2 (MNXM735438) + 4 NADPH (MNXM738702) = Digalactosyldiacylglycerol (1-(9Z,12Z)-octadecadienoyl,2-(7Z)-hexadecenoyl, 18:2(9Z,12Z)/16:1(7Z)) (MNXM146274) + a reduced ferredoxin [iron-sulfur] cluster (MNXM169) + 4 NADP(+) (MNXM5) + 2 H2O (WATER)
Not balanced or not checked.
Compounds:
- Digalactosyldiacylglycerol (1-(9Z)-octadecenoyl,2-(7Z)-hexadecenoyl, 18:1(9Z)/16:1(7Z)) (MNXM146271; biggM:dgdg1819Z1617Z)
- an oxidized ferredoxin [iron-sulfur] cluster (MNXM178; metacycM:Oxidized-ferredoxins), Fe2S2*8, charge 2, SMILES [*][*][Fe+3]1([*][*])[S-2][Fe+3]([*][*])([*][*])[S-2]1
- O2 (MNXM735438; chebi:15379), O2, charge 0, SMILES O=O
- NADPH (MNXM738702; chebi:57783), C21H26N7O17P3, charge -4, SMILES NC(=O)C1=CN([C@@H]2O[C@H](COP(=O)([O-])OP(=O)([O-])OC[C@H]3O[C@@H](N4C=NC5=C4N=CN=C5N)[C@H](OP(=O)([O-])[O-])[C@@H]3O)[C@@H](O)[C@H]2O)C=CC1
- Digalactosyldiacylglycerol (1-(9Z,12Z)-octadecadienoyl,2-(7Z)-hexadecenoyl, 18:2(9Z,12Z)/16:1(7Z)) (MNXM146274; biggM:dgdg1829Z12Z1617Z)
- a reduced ferredoxin [iron-sulfur] cluster (MNXM169; metacycM:Reduced-ferredoxins), Fe2S2*8, charge 1, SMILES [*][*][Fe+2]1([*][*])[S-2][Fe+3]([*][*])([*][*])[S-2]1
- NADP(+) (MNXM5; chebi:58349), C21H25N7O17P3, charge -3, SMILES NC(=O)C1=CC=C[N+]([C@@H]2O[C@H](COP(=O)([O-])OP(=O)([O-])OC[C@H]3O[C@@H](N4C=NC5=C4N=CN=C5N)[C@H](OP(=O)([O-])[O-])[C@@H]3O)[C@@H](O)[C@H]2O)=C1
- H2O (WATER; mnx:WATER), H2O, charge 0, SMILES [H]O[H]

The same reaction in each source database:
- BiGG DGDGW6DS1829Z12Z1617Z (Omega-6 desaturase (18:2(9Z,12Z)/16:1(7Z)) (DGDG)): Digalactosyldiacylglycerol (1-(9Z,12Z)-octadecadienoyl,2-(7Z)-hexadecenoyl, 18:2(9Z,12Z)/16:1(7Z)) + Reduced ferredoxin + 2 H2O H2O + 4 Nicotinamide adenine dinucleotide phosphate = Digalactosyldiacylglycerol (1-(9Z)-octadecenoyl,2-(7Z)-hexadecenoyl, 18:1(9Z)/16:1(7Z)) + Oxidized ferredoxin + 4 Nicotinamide adenine dinucleotide phosphate - reduced + O2 O2
- ModelSEED rxn34926 (omega-6 desaturase (18:2(9Z,12Z)/16:1(7Z)) (DGDG); R_DGDGW6DS1829Z12Z1617Z): 4 NADPH + O2 + Oxidizedferredoxin + Digalactosyldiacylglycerol (1-(9Z)-octadecenoyl,2-(7Z)-hexadecenoyl, 18:1(9Z)/16:1(7Z)) = 2 H2O + 4 NADP + Reducedferredoxin + Digalactosyldiacylglycerol (1-(9Z,12Z)-octadecadienoyl,2-(7Z)-hexadecenoyl, 18:2(9Z,12Z)/16:1(7Z))
